MNXR180983: quinate dehydrogenase (quinone)

Reaction: ubiquinone-8 (MNXM1368798) + L-quinate (MNXM736788) = ubiquinol-8 (MNXM191) + 3-dehydroquinate (MNXM736874)
Mass and charge balanced.
EC numbers: 1.1.5.8 (quinate/shikimate dehydrogenase (quinone))

The same reaction in each source database:
- ModelSEED rxn35596 (quinate dehydrogenase (quinone); 1.1.99.25-RXN.c.metaexp.CPD-9956_UBIQUINONE-8; NAD(P)+-independent quinate dehydrogenase; quinate:pyrroloquinoline-quinone 5-oxidoreductase; quinate:quinol 3-oxidoreductase): Quinate + Ubiquinone-8 = 5-Dehydroquinate + Ubiquinol-8
- ModelSEED rxn35603 (quinate dehydrogenase (quinone); 1.1.99.25-RXN.e.metaexp.CPD-9956_UBIQUINONE-8; NAD(P)+-independent quinate dehydrogenase; quinate:pyrroloquinoline-quinone 5-oxidoreductase; quinate:quinol 3-oxidoreductase): Quinate + Ubiquinone-8 = 5-Dehydroquinate + Ubiquinol-8
